Slc45a2 (MGI:MGI:2153040)
Organism: Mus musculus
Type: Gene Ontology causal activity model

Annotated activities:
- Slc45a2 acts causally upstream of or within sucrose transport [PMID 25164149]
- Slc45a2 acts causally upstream of or within developmental pigmentation [PMID 11700328]
- Slc45a2 has sucrose:proton symporter activity [PMID 25164149]